Caption: Genome‐wide screening of key enzymes for AQs biosynthesis and functional validation of PKSIII involvement in R. tanguticum. (a) Genes involved in the shikimate and polyketide pathways, the dashed lines indicate multiple steps. The yellow and green backgrounds represent the shikimate pathway and the polyketide pathway, respectively. The purple, pink, yellow, and green frames in the figure display the number of genes in R. tanguticum, R. nobile, R. officinale and F. tataricum, respectively. The heatmap shows the expression levels of genes in different tissues; (b) Proposed anthraquinone biosynthesis via the polyketide pathway, involving polyketide synthases (PKS). PKS acts as an octaketide synthase responsible for the assembly and cyclization of the polyketide chain, producing the anthranoid scaffold precursors, such as atrochrysone carboxylic acid and its derivative endocrocin anthrone. PKS lacks the catalytic activity required to convert these precursors into final anthraquinones like chrysophanol, rhein and emodin. Further steps, including decarboxylation and oxidation, are necessary for the synthesis of chrysophanol, emodin and related anthraquinones
Paper: Multi‐Omics Insights Into Anthraquinone Biosynthesis in Rheum tanguticum
. Shuo Zhao, et al. Plant Biotechnol J. 2026 Jun;24(6). PMC13205663, F4
Pathway figure: Genome‐wide screening of key enzymes for AQs biosynthesis and functional validation of PKSIII involvement in R
